methamidophos
Blattodea, Comparative Toxicogenomics Database, MeSH C014655

Interactions in context:
- methamidophos binds to and results in increased phosphorylation of and results in decreased activity of ACHE protein (PMID 2097819)
